# hsa-miR-1288-5p

Organism: Mus musculus
Source: miRTarBase
Content: experimentally tested microRNA to target interactions; genes are those of the organism named

Weak evidence from HITS-CLIP聽, PMID 24038734 (2):
Mill2, Plcg2
